Text mining of the figure suggests these Homo sapiens genes: LDHB, LDHA, GLO1, DPF2, KAT8, KAT7, MECP2, MDH2, NLRP3

Caption: Glucose enters cells via Glut1 and is metabolized through glycolysis to produce pyruvate, which is converted to lactate by LDHB. Lactate can be transported by MCT1 or react with glutathione to form lactoylglutathione, a precursor for D‐lactate. Alternatively, lactate is converted back to pyruvate or acetyl‐CoA, fueling the TCA cycle (eg, via oxaloacetate and citrate). Enzymatic lactylation involves “writer” enzymes (eg, p300/CBP, GCN5/TIP60, KAT7/8) and “eraser” enzymes (eg, SIRTs), modulating transcription through histone and promoter interactions. The diagram highlights lactate’s dual role as a metabolic intermediate and an epigenetic regulator. α‐KG indicates alpha‐ketoglutarate; α‐MHC, α‐myosin heavy chain; BRG1, Brahma‐related gene 1; CBP, CREB‐binding protein; CoA, coenzyme A; DPF2, double PHD fingers 2; GCN5, general control non‐depressible 5; Glut1, Glucose transporter 1; GLO1, glyoxalase 1; GLO2, glyoxalase 2; HDAC, histone deacetylase; KAT7, lysine acetyltransferase; KAT8, lysine acetyltransferase 8; LDHA, lactate dehydrogenase A; LDHB, lactate dehydrogenase B; MCT, monocarboxylate transporter 1; MCT4, monocarboxylate transporter 4; MDH2, malate dehydrogenase 2; Mecp2, methyl‐CpG‐binding protein 2; NLRP3, NLR family pyrin domain containing 3; p300, E1A‐binding protein p300; PDH, pyruvate dehydrogenase; SIRT, sirtuin (NAD+‐dependent deacetylases); SNAI1, Snail family transcriptional repressor 1; TCA, tricarboxylic acid cycle; and TIP60, Tat‐interactive protein 60
Paper: Lactylation in Cardiovascular Diseases: Current Progress and Perspectives. Zhi‐Mo Wang, et al. J Am Heart Assoc. 2025 Oct 07;14(19). PMC12684580, F1
Pathway figure: Metabolic pathways and enzymatic regulation of lactate and lactylation
